KEGG_GLYCEROLIPID_METABOLISM
Arabidopsis thaliana, PlantGSEA

Glycerolipid metabolism

Collection: other

Genes (30):
ALDH2B7 GPAT7 LPAT5 GPAT9 LPAT3 DGD2 SQD2 GPAT5 GPAT8 MGDC GPAT3 ATS2 GPAT6 ALDH7B4 SQD1 DGK2 MGD1 DGD1 GPAT1 GPAT4 DGK1 ALDH2B4 LPAT4 AT3G56310 GPAT2
MGD2 NHO1 LPAT2 ALDH3I1 ATS1
